Regulated operon: yugF
Species: Bacillus subtilis 168
Database: DBTBS 4.1

Genes
Genes Synonyms Direction Genome position Function COG ID
yugF
+ 3227581..3228402 COG0596R

Operon evidence: Genome analysis; upstream and downstream gene are on the opposite strand
Reference: Oudega B, et al. (1997), Genbank Z93934

Promoters

No Data

Terminator

Terminator sequence Absolute position Position from stop codon Free energy [kcal/mol] Downstream of
AAAAACCGGTGCTGAACCGGTTTTTTTAAGGCGTG
     >>>>>     <<<<<
3228411..3228425
9..23
-9.4
yugF
